Pathway: thiamine diphosphate biosynthesis
Organism: Streptococcus pyogenes serotype M12 (strain MGAS9429)

Class: Cofactor biosynthesis

Member: Probable tRNA sulfurtransferase, gene thiI (MGAS9429_Spy0686), UniProt Q1JMD8, EC 2.8.1.4
  [ThiI sulfur-carrier protein]-S-sulfanyl-L-cysteine + a uridine in tRNA + 2 reduced [2Fe-2S]-[ferredoxin] + ATP + H(+) = [ThiI sulfur-carrier protein]-L-cysteine + a 4-thiouridine in tRNA + 2 oxidized [2Fe-2S]-[ferredoxin] + AMP + diphosphate [RHEA:24176]
  [ThiS sulfur-carrier protein]-C-terminal Gly-Gly-AMP + S-sulfanyl-L-cysteinyl-[cysteine desulfurase] + AH2 = [ThiS sulfur-carrier protein]-C-terminal-Gly-aminoethanethioate + L-cysteinyl-[cysteine desulfurase] + A + AMP + 2 H(+) [RHEA:43340]
  Location: Cytoplasm
  Evidence for the pathway: by sequence model
